cis-19-C40oyl-ACP (cpd16919) in ModelSEED biochemistry

formula C51H97N2O8PRS, charge -1, mass 929.0

Formed in:
- 9 NADH + 9 NADPH + 18 H+ + 9 Malonyl-acyl-carrierprotein- + cis-19-docosanoyl-ACP <=> 9 H2O + 9 NAD + 9 NADP + 9 CO2 + 9 ACP + cis-19-C40oyl-ACP (rxn13452)
Consumed in:
- NADPH + H+ + Malonyl-acyl-carrierprotein- + cis-19-C40oyl-ACP <=> H2O + NADP + CO2 + ACP + cis-19-cis-39-C42oyl-ACP (rxn13435)